# Unclassified
Organism: Homo sapiens
Source: Almen2009, mainclass

Members (1564):
1. A6NDX4, A6NNC1, AASDH, ABHD1, ABHD12, ABHD13, ABHD2, ABHD6, ACBD4, ACBD5, ACE2, ACER3, ACP3, ACSF2, ACSM1, ADIG, AFG3L2, AGMO, AGTRAP, AIFM1, AIG1, AJAP1, ALG10, ALG10B, ALG11, ALG12, ALG3, ALG8, ALK, ALKBH5, ALOX5AP, AMFR, AMN, ANAPC1, ANKAR, ANKLE2, ANKRD22, ANKRD46, ANTKMT, ANTXR1, ANTXR2, ANTXRL, APCDD1, APH1A, APH1B, APLP1, APLP2, APMAP, APOL1, APOL4
2. APOL6, APOLD1, APOO, APP, APRG1, AREG, AREL1, ARFGEF3, ARHGAP26, ARHGEF10, ARIH2OS, ARL10, ARL6IP1, ARL6IP5, ARL6IP6, ARLN, ARMH3, ASB11, ASB5, ASIC1, ASIC5, ASPHD2, ASPRV1, ASTN1, ATCAY, ATF6, ATF6B, ATG9A, ATG9B, ATOH8, ATP5MC1, ATP5MC2, ATP5MC3, ATP5MK, ATP6AP1, ATP6AP1L, ATP6AP2, ATP6V0A1, ATP6V0A2, ATP6V0A4, ATP6V0B, ATP6V0E1, ATPSCKMT, ATRAID, ATRN, ATRNL1, AUP1, AVL9, B3GALT2, B3GNT2
3. B3GNT4, B3GNT5, B4GALNT2, BAMBI, BCAP31, BCE1, BCL2L13, BDNF, BDP1, BET1, BET1L, BFAR, BIK, BLCAP, BLTP1, BNIP1, BNIP3, BRI3, BRI3BP, BRICD5, BRINP3, BSND, BST2, BTC, BTLA, C11orf24, C11orf87, C14orf132, C15orf32, C16orf54, C17orf78, C18orf15, C19orf18, C1GALT1C1, C1QTNF6, C1orf159, C1orf162, C1orf185, C1orf210, C1orf43, C20orf173, C3orf18, C6orf50, C6orf89, C9orf57, CABP7, CACFD1, CADM4, CALY, CAMLG
4. CARD19, CARNS1, CASD1, CATSPERB, CATSPERD, CATSPERE, CATSPERG, CAV2, CBARP, CCDC136, CCDC167, CCDC51, CCDC90B, CCDC9B, CCR2, CCR5, CCRL2, CD163, CD164, CD164L2, CD19, CD2, CD209, CD244, CD320, CD34, CD3E, CD3G, CD4, CD40LG, CD44, CD46, CD48, CD5, CD52, CD58, CD6, CD7, CD70, CD74, CD79A, CD80, CD83, CD84, CD8B, CD8B2, CD93, CD96, CD99L2, CDC14B
5. CDC14C, CDCP1, CDHR3, CDKAL1, CDRT15L2, CEMIP2, CEND1, CEP120, CFAP47, CFAP61, CFAP65, CGRRF1, CHIC1, CHIC2, CHODL, CHST11, CHST14, CHST2, CHST9, CIP2A, CISD1, CKAP4, CLCA2, CLCC1, CLDND2, CLEC14A, CLEC4F, CLGN, CLIP4, CLMN, CLN3, CLN6, CLN8, CLPTM1, CLPTM1L, CLRN1, CLRN2, CLRN3, CLTRN, CMTR2, CNEP1R1, CNNM1, CNNM3, CNNM4, CNOT1, CNPPD1, CNST, CNTN1, COA1, COA3
6. COL17A1, COL23A1, COL25A1, COLCA1, COMTD1, COPS6, COX10, COX11, COX14, COX15, COX18, COX7A2L, COX7A2P2, CPLANE1, CREB3, CREB3L2, CREB3L3, CREB3L4, CRELD1, CRIM1, CRIPTO, CRIPTO3, CRLF2, CRLS1, CSF1, CSPG4, CSPG5, CTAGE1, CTLA4, CTNS, CTXN1, CTXN2, CTXN3, CUTA, CUX1, CUZD1, CWH43, CX3CL1, CXorf1, CXorf66, CYB561A3, CYB561D1, CYB561D2, CYB5A, CYBA, CYBC1, CYBRD1, CYC1, DAG1, DAGLA
7. DAGLB, DCAKD, DCBLD1, DCBLD2, DCST1, DCST2, DCSTAMP, DEGS1, DEGS2, DENND4C, DENND5B, DEXI, DHCR24, DHRS3, DHRS7B, DHX36, DIPK1A, DISP1, DISP2, DISP3, DMAC1, DMRT2, DMXL2, DNAH9, DNAJC10, DNAJC11, DNAJC5, DNAJC5G, DNER, DOLK, DOP1B, DPH5, DPP6, DRAM1, DRAM2, DUOXA1, DYM, DYNAP, EBPL, EDA, EFCAB14, EFNA3, EFNA4, EFNA5, ELAPOR1, ELAPOR2, EMB, EMC1, EMC10, EMC3
8. EMC6, EMC7, EMCN, EMD, EML2, ENDOD1, ENG, ENHO, ENTREP1, ENTREP2, EPB41L3, EPCAM, EPGN, EPHX3, EPHX4, EPSTI1, EQTN, EREG, ERG28, ERMARD, ERMP1, ESAM, ESYT1, ESYT2, ESYT3, EVA1A, EVA1B, EVA1C, EVC, EVC2, EVI2A, F3, FA2H, FAAH, FADS2, FADS6, FAIM2, FAM151A, FAM162B, FAM171B, FAM174A, FAM174B, FAM180B, FAM187A, FAM200A, FAM209A, FAM209B, FAM210A, FAM210B, FAM234A
9. FAM234B, FAM241A, FAM24A, FAM24B, FAM3D, FAM87A, FAM8A1, FAM98B, FANCD2, FAR1, FASLG, FATE1, FAXC, FAXDC2, FBXW7, FCAR, FCRL4, FCRLA, FGF6, FGFRL1, FIBCD1, FIMP, FIS1, FITM1, FITM2, FLT3LG, FLVCR1, FLVCR2, FMR1NB, FNDC3A, FNDC3B, FNDC4, FNDC5, FNDC9, FOCAD, FOLR1, FREM2, FRMD3, FRMD5, FRRS1, FRRS1L, FXYD3, FXYD4, FXYD6, FXYD6P3, FXYD7, G0S2, GAFA1, GAL3ST4, GAPT
10. GASK1B, GCGR, GDAP1, GDPD1, GDPD2, GDPD3, GDPD4, GDPD5, GET1, GFRA3, GFRAL, GGCX, GGT7, GIMAP2, GIMAP5, GINM1, GLG1, GLIPR1, GLIPR1L2, GLMP, GLT8D2, GOLGA5, GOLGB1, GOLIM4, GOLT1A, GOLT1B, GOSR1, GOSR2, GPAA1, GPATCH2L, GPC4, GPM6A, GPR108, GPR137B, GPR137C, GPR149, GPR155, GPR160, GPR180, GPR32P1, GPR89A, GPX8, GRAMD1A, GRAMD1C, GRAMD2A, GRAMD2B, GRAMD4, GRHL1, GRINA, GSG1L
11. GTSCR1, GULP1, GYPA, GYPC, GYPE, HACD2, HACD3, HACD4, HAVCR1, HAVCR2, HBEGF, HEG1, HEPACAM, HEPACAM2, HEPHL1, HERC4, HERPUD1, HERPUD2, HFE, HHAT, HHATL, HIF3A, HILPDA, HJV, HKDC1, HM13, HPR, HRCT1, HRK, HS6ST3, HSD17B3, HTATIP2, HVCN1, ICAM1, ICAM2, ICAM4, ICAM5, ICOS, IER3IP1, IFI27, IFI27L1, IFI6, IFNK, IFRD1, IGF2R, IGFLR1, IGHV3-11, IL27RA, ILDR1, ILDR2
12. ILF3, INAFM1, INO80C, INPP4A, INSIG2, INTS5, IQCF1, IRAG2, ITFG1, ITPRIPL1, ITPRIPL2, IYD, IZUMO1, JAKMIP1, JAKMIP2, JAKMIP3, JTB, KCNIP4, KCNRG, KCT2, KHDC1, KIAA0319, KIAA0319L, KIAA2013, KIDINS220, KLB, KLHL31, KLHL5, KNCN, KNL1, KREMEN1, KREMEN2, KRT10-AS1, KRTCAP2, KRTCAP3, KTN1, LACTB, LACTBL1, LAG3, LAIR1, LAMP5, LAPTM4A, LAPTM4B, LAPTM5, LARGE1, LAX1, LBR, LCTL, LDLRAD1, LDLRAD3
13. LEMD1, LEMD2, LEMD3, LETM1, LETM2, LETMD1, LINC00052, LINC00301, LINC00312, LINC00477, LINC00596, LINC00862, LINC02912, LMAN1, LMAN2, LMAN2L, LMBR1, LMBR1L, LMBRD1, LMBRD2, LMF1, LMF2, LMLN, LNPK, LPCAT3, LPGAT1, LRCH3, LRCH4, LRRN4CL, LSAMP, LSMEM1, LSMEM2, LSR, LTB, LY6D, LY6G5C, LY6G6C, LYNX1, LYPD1, LYPD3, LYPD5, LYPD6B, LYPD8, LYSMD3, LYSMD4, LYVE1, M6PR, MACO1, MAGEH1, MANBAL
14. MARCHF1, MARCHF11, MARCHF2, MARCHF3, MARCHF4, MARCHF5, MARCHF6, MARCHF9, MARVELD1, MARVELD2, MARVELD3, MAVS, MBOAT1, MBOAT4, MBOAT7, MCAM, MCEMP1, MCTP1, MCTP2, MCU, MCUB, MCUR1, MDM1, MED12, MEGF8, MEGF9, MEST, METTL21A, MFAP3, MFAP3L, MFF, MFN2, MFRP, MFSD1, MFSD11, MFSD13A, MFSD2A, MFSD2B, MFSD3, MFSD4A, MFSD4B, MFSD5, MFSD6, MFSD6L, MIEF2, MIER1, MINAR1, MINAR2, MIR17HG, MLANA
15. MLC1, MLEC, MMGT1, MMP23B, MOSPD1, MOSPD2, MOSPD3, MOXD1, MPC2, MPEG1, MPIG6B, MPV17, MPV17L2, MR1, MRAP2, MS4A14, MS4A18, MTARC1, MTARC2, MTCL3, MTDH, MTLN, MTNAP1, MTUS1, MTX1, MUC1, MUC15, MUC16, MUC4, MUL1, MXRA8, MYCT1, MYEOV, MYMK, MYO3B, MYRF, N4BP2L2, NAA25, NAALADL2, NALCN, NALF1, NALF2, NAT14, NAT8, NAT8B, NAT8L, NBEA, NBR1, NCAPG2, NCKAP1L
16. NCKIPSD, NCLN, NCMAP, NCR3LG1, NCSTN, NDC1, NDFIP1, NDFIP2, NDUFA11, NDUFA4L2, NDUFC1, NEGR1, NEMP1, NEMP2, NEPRO, NETO1, NETO2, NF2, NFXL1, NGLY1, NINJ1, NKG7, NLRP3, NLRP6, NMES1, NNAT, NOC2L, NOL6, NPC1, NPC1L1, NPHS1, NPHS2, NPIPB13, NPIPB3, NPIPB5, NPTN, NRAC, NRG1, NRG2, NRG3, NRG4, NRSN1, NRSN2, NSG2, NUP205, NUP210, NUP210L, NXF5, NXPE1, NXPE2
17. OCA2, OCLN, OCSTAMP, ODAD1, ODF4, ODR4, OGFOD3, OMA1, OPA3, OPALIN, OR10AC1, ORAI3, OSBPL5, OSTM1, OTOP1, OTOP2, OTOP3, OTULINL, P4HTM, PABIR3, PACC1, PAG1, PANX1, PANX2, PANX3, PAPPA-AS1, PAPPA2, PARM1, PCDHAC2, PCDHB18P, PCDHGC5, PCNX1, PCNX2, PCNX3, PCSK7, PDCD1, PDPN, PDZK1IP1, PECAM1, PERM1, PERP, PEX10, PEX11A, PEX11B, PEX11G, PEX13, PEX16, PEX2, PGAP1, PGAP2
18. PGAP3, PGAP4, PGAP6, PGRMC1, PHC3, PHETA1, PHTF1, PHTF2, PI16, PIANP, PIEZO2, PIGB, PIGF, PIGG, PIGK, PIGM, PIGN, PIGO, PIGS, PIGT, PIGU, PIGV, PIGW, PIGX, PIGY, PIGZ, PIK3IP1, PILRA, PILRB, PIP4P1, PIP4P2, PIRT, PKHD1, PLB1, PLD5, PLD6, PLEC, PLEKHB2, PLGRKT, PLN, PLPP7, PLSCR4, PLVAP, PLXDC1, PLXDC2, PMEL, PMEPA1, PNISR, PNKD, PNLDC1
19. PNPLA7, PODXL2, POLR1E, POMK, POPDC1, POPDC2, POPDC3, PORCN, PPP1R3A, PPP1R3F, PRAF2, PREB, PRIMA1, PRND, PROM1, PROM2, PRR7, PRRG1, PRRG2, PRRG3, PRRG4, PRRT1, PRRT3, PRRT4, PRSS45P, PRSS58, PRSS8, PRXL2A, PSEN1, PSENEN, PTCHD1, PTDSS1, PTDSS2, PTPRCAP, PTTG1IP, PVRIG, PXMP4, Q6UWF5, Q8N1Y9, Q8N2B8, Q8N814, Q8N8P6, Q8N9W7, Q9UI54, QRFP, RABAC1, RABGAP1, RABGAP1L, RADX, RALGAPA1
20. RALGAPA2, RBM41, RCE1, RDH10, RDH16, REDIC1, RELL1, RELL2, RETREG1, RETREG2, RETREG3, RFT1, RGS9BP, RGSL1, RHBDD1, RHBDD2, RHBDD3, RHBDF1, RHBDF2, RHEX, RHOT1, RHOT2, RIC3, RMDN2, RMDN3, RMND1, RNASEK, RNF103, RNF121, RNF122, RNF128, RNF13, RNF130, RNF133, RNF139, RNF144A, RNF144B, RNF145, RNF148, RNF149, RNF150, RNF152, RNF167, RNF175, RNF180, RNF182, RNF183, RNF185, RNF186, RNF19A
21. RNF19B, RNF213, RNF217, RNF222, RNF24, RNF26, RNF32-DT, RNF43, RNF5, ROMO1, RPAP1, RPAP2, RPP38-DT, RPRM, RPRML, RPTOR, RRP12, RSPO3, RTL1, RTP5, RUSF1, S100A10, SACM1L, SARAF, SAYSD1, SCAP, SCARA5, SCART1, SCD5, SCIMP, SCNN1A, SCNN1B, SCNN1G, SDC4, SDCBP, SDHC, SDIM1, SEC11C, SEC22A, SEC22B, SEC22C, SEC61B, SEC62, SEC63, SECTM1, SEL1L, SEL1L3, SELENOK, SELPLG, SEMA3D
22. SERF1A, SERPINA10, SERPINA9, SERPINB13, SERTM1, SEZ6, SEZ6L, SFT2D1, SFT2D2, SFT2D3, SFTPC, SGPP1, SGPP2, SH3TC1, SHISA2, SHISA3, SHISA4, SHISA5, SHISA8, SHISAL1, SHISAL2A, SHISAL2B, SIDT1, SIGLEC1, SIGLECL1, SIGMAR1, SIT1, SKIL, SLAMF1, SLAMF6, SLAMF7, SLAMF8, SLAMF9, SLC15A5, SLC25A53, SLC35F6, SLC35G1, SLC47A1, SLC47A2, SLC49A4, SLC50A1, SLC51A, SLC51B, SLC66A1, SLC66A2, SLC66A3, SLC9B1, SLC9B1P1, SLC9B2, SLFN12L
23. SLMAP, SLN, SLURP2, SMAGP, SMCO2, SMCO3, SMCO4, SMDT1, SMG5, SMIM10, SMIM11, SMIM12, SMIM14, SMIM15, SMIM20, SMIM21, SMIM24, SMIM30, SMIM34, SMIM8, SMIM9, SNN, SNORC, SNPH, SNX14, SNX19, SON, SPACA1, SPACA3, SPAG4, SPAST, SPATA31E1, SPATA31F3, SPATA31J1, SPATA9, SPCS2, SPCS3, SPEM1, SPEM2, SPG11, SPG7, SPINT1, SPN, SPPL2A, SPPL2B, SPPL2C, SPPL3, SPRED1, SPRED2, SPRY3
24. SPTSSB, SREBF1, SREBF2, SRPRB, SSMEM1, SSPN, SSR1, SSR3, ST7, ST7L, ST8SIA3, ST8SIA5, STARD3, STARD3NL, STIM1, STING1, STOM, STOML1, STOML3, STON2, STRA6, STUM, STX18, SURF1, SURF4, SUSD1, SUSD2, SUSD3, SUSD4, SUSD5, SUSD6, SYBU, SYNDIG1, SYNDIG1L, SYNE2, SYNE3, SYNJ2BP, SYS1, SYVN1, TACSTD2, TAFAZZIN, TANGO6, TAPBP, TAPBPL, TBC1D19, TBC1D20, TBC1D32, TBC1D5, TCTA, TDRD9
25. TECRL, TECTA, TEDDM1, TERT, TEX10, TEX2, TEX261, TEX28, TEX35, TGFA, TGFBR3, TGOLN2, THBD, THSD1, THSD4, THSD7A, TIMD4, TIMM17A, TIMM17B, TIMM21, TIMM22, TIMM23, TIMM23B, TIMM50, TLCD1, TLCD2, TLCD3A, TLCD3B, TLCD4, TLCD5, TM2D2, TM2D3, TM6SF2, TM7SF3, TMBIM1, TMC1, TMC2, TMC3, TMC4, TMC5, TMC6, TMC8, TMCC1, TMCC2, TMCC3, TMCO1, TMCO2, TMCO3, TMCO4, TMCO5A
26. TMCO6, TMEFF1, TMEFF2, TMEM100, TMEM101, TMEM105, TMEM106A, TMEM106B, TMEM106C, TMEM107, TMEM108, TMEM109, TMEM115, TMEM117, TMEM119, TMEM120A, TMEM120B, TMEM121, TMEM121B, TMEM123, TMEM125, TMEM126A, TMEM126B, TMEM127, TMEM128, TMEM129, TMEM130, TMEM131, TMEM134, TMEM135, TMEM138, TMEM139, TMEM140, TMEM141, TMEM143, TMEM144, TMEM145, TMEM147, TMEM14A, TMEM14B, TMEM14C, TMEM14DP, TMEM14EP, TMEM150A, TMEM150C, TMEM151A, TMEM151B, TMEM154, TMEM156, TMEM158
27. TMEM160, TMEM161A, TMEM161B, TMEM163, TMEM164, TMEM165, TMEM167A, TMEM168, TMEM169, TMEM17, TMEM170A, TMEM170B, TMEM171, TMEM174, TMEM175, TMEM176A, TMEM176B, TMEM177, TMEM178A, TMEM179, TMEM179B, TMEM18, TMEM181, TMEM182, TMEM183A, TMEM183BP, TMEM184B, TMEM184C, TMEM185A, TMEM185B, TMEM186, TMEM187, TMEM19, TMEM190, TMEM191A, TMEM192, TMEM196, TMEM198, TMEM200A, TMEM200B, TMEM200C, TMEM202, TMEM203, TMEM204, TMEM205, TMEM207, TMEM208, TMEM209, TMEM210, TMEM212
28. TMEM214, TMEM215, TMEM217, TMEM219, TMEM220, TMEM222, TMEM223, TMEM225, TMEM229B, TMEM230, TMEM233, TMEM234, TMEM236, TMEM237, TMEM238L, TMEM241, TMEM242, TMEM243, TMEM244, TMEM245, TMEM248, TMEM249, TMEM25, TMEM252, TMEM255A, TMEM255B, TMEM256, TMEM258, TMEM259, TMEM26, TMEM260, TMEM266, TMEM267, TMEM268, TMEM270, TMEM273, TMEM276, TMEM278, TMEM33, TMEM35A, TMEM35B, TMEM38A, TMEM38B, TMEM39A, TMEM39B, TMEM41A, TMEM41B, TMEM43, TMEM44, TMEM45B
29. TMEM47, TMEM50B, TMEM51, TMEM52, TMEM52B, TMEM53, TMEM54, TMEM59L, TMEM60, TMEM61, TMEM62, TMEM64, TMEM65, TMEM67, TMEM68, TMEM69, TMEM70, TMEM71, TMEM72, TMEM74, TMEM74B, TMEM78, TMEM79, TMEM81, TMEM82, TMEM86A, TMEM86B, TMEM87A, TMEM87B, TMEM88, TMEM89, TMEM91, TMEM92, TMEM94, TMEM95, TMEM98, TMEM9B, TMIE, TMIGD2, TMPO, TMPPE, TMPRSS12, TMT1A, TMTC1, TMTC2, TMTC3, TMTC4, TMUB1, TMUB2, TMX1
30. TMX4, TNF, TNFSF10, TNFSF11, TNFSF13, TNFSF13B, TNFSF14, TNFSF15, TNFSF4, TNFSF8, TNFSF9, TNMD, TNRC6A, TOMM20, TOMM20L, TOMM22, TOMM7, TOMM70, TOR1AIP2, TP53I13, TPRA1, TPTE2P1, TRABD2A, TRAF3IP3, TRAT1, TRIM13, TRIM59, TRIQK, TSBP1, TSC1, TSC2, TSPO2, TTC3, TTMP, TTTY13, TVP23A, TVP23B, TVP23C, TXNDC15, TXNDC16, TYROBP, TYRP1, TYW1B, UBA1, UBAC2, UBIAD1, UBR1, UBR4, UBXN8, UGGT1
31. UMODL1, UNC50, UNC93A, UNC93B1, UPK2, UQCC4, USE1, USH2A, USP9Y, UST, VANGL1, VANGL2, VAPA, VAPB, VCAM1, VCL, VEZT, VKORC1L1, VMA12, VMA21, VN1R17P, VNN2, VOPP1, VSIG10, VSTM4, VTI1A, VTI1B, WBP1L, WDR26, WDR33, WDR83OS, WFDC11, WFDC9, WFS1, WNT2B, XG, XKRY, XPR1, XXYLT1, YIF1B, YIPF2, YIPF3, YIPF4, YIPF5, YIPF6, YIPF7, ZAN, ZBP1, ZDHHC17, ZFPL1
32. ZFTRAF1, ZFYVE27, ZMYM5, ZMYM6, ZMYND12, ZNF615, ZNF672, ZNRF3, ZNRF4, ZP1, ZP2, ZP3, ZP4, ZPLD1